# ABO O allele
KEGG variant 28v3, Homo sapiens
Type: 
Gene: ABO  histo-blood group ABO system transferase isoform B101

Variations:
- polymorphism; OmimVar: 110300

Networks:
- Blood group carbohydrate antigen biosynthesis (nt06035)

References:
- Yamamoto F et al. Molecular genetic basis of the histo-blood group ABO system. Nature 345:229-33 (1990) PMID:2333095
